LPS lipid A biosynthesis in Acidobacterium capsulatum (strain ATCC 51196 / DSM 11244 / BCRC 80197 / JCM 7670 / NBRC 15755 / NCIMB 13165 / 161)

Class: Bacterial outer membrane biogenesis

Member: Lipid-A-disaccharide synthase, gene lpxB (ACP_3488), UniProt C1F718, EC 2.4.1.182
  a lipid X + a UDP-2-N,3-O-bis[(3R)-3-hydroxyacyl]-alpha-D-glucosamine = a lipid A disaccharide + UDP + H(+) [RHEA:67828]
  Function: Condensation of UDP-2,3-diacylglucosamine and 2,3-diacylglucosamine-1-phosphate to form lipid A disaccharide, a precursor of lipid A, a phosphorylated glycolipid that anchors the lipopolysaccharide to the outer membrane of the cell.
  Evidence for the pathway: by sequence model
